Possible Homo sapiens genes, matched automatically to the figure's text: MST1, STK4, STK3, LATS1, YAP1, WWC1, SUFU, TEAD1, TEAD2, TEAD3, TEAD4, ACSL4, NF2

Caption: Figure
Paper: SUFU suppresses ferroptosis sensitivity in breast cancer cells via Hippo/YAP pathway. Kun Fang, et al. iScience. 2022 Jul 15;25(7):104618. PMC9253713, AF1
Pathway figure: SUFU suppresses ferroptosis sensitivity in breast cancer cells via Hippo/YAP pathway
